An enzyme class
Reactions measured:
- 1-(2-Carboxyphenylamino)-1-deoxy-D-ribulose 5-phosphate <-> H2O + CO2 + (3-Indolyl)-glycerol phosphate

EC 4.1.1.48, indole-3-glycerol-phosphate synthase (SABIO-RK enzyme)
Other names: 1-(2-carboxyphenylamino)-1-deoxy-D-ribulose-5-phosphate carboxy-lyase [cyclizing; 1-C-(indol-3-yl)glycerol-3-phosphate-forming]; indoleglycerol phosphate synthetase; indoleglycerol phosphate synthase; indole-3-glycerophosphate synthase; 1-(2-carboxyphenylamino)-1-deoxy-D-ribulose-5-phosphate carboxy-lyase (cyclizing)
Class: Lyases > Carbon-carbon lyases > carboxy-lyases